MNXR101979: Nicotinate-nucleotide dimethylbenzimidazole phosphoribosyltransferase

Reaction: nicotinate beta-D-ribonucleotide + 5,6-dimethylbenzimidazole = alpha-ribazole 5'-phosphate + H(+) + nicotinate
Mass and charge balanced.
EC numbers: 2.4.2.21 (nicotinate-nucleotide--dimethylbenzimidazole phosphoribosyltransferase)

The same reaction in each source database:
- BiGG NNDMBRT (Nicotinate-nucleotide dimethylbenzimidazole phosphoribosyltransferase): N1-(5-Phospho-alpha-D-ribosyl)-5,6-dimethylbenzimidazole + H+ + Nicotinate = 5,6-Dimethylbenzimidazole + Nicotinate D-ribonucleotide
- KEGG R04148 (nicotinate-nucleotide:dimethylbenzimidazole phospho-D-ribosyltransferase): Nicotinate D-ribonucleotide + Dimethylbenzimidazole <=> Nicotinate + N1-(5-Phospho-alpha-D-ribosyl)-5,6-dimethylbenzimidazole + H+
- MetaCyc DMBPPRIBOSYLTRANS-RXN: beta-nicotinate D-ribonucleotide + 5,6-dimethylbenzimidazole => alpha-ribazole 5'-phosphate + nicotinate + H+
- Rhea 11196: 5,6-dimethylbenzimidazole + nicotinate beta-D-ribonucleotide = alpha-ribazole 5'-phosphate + nicotinate + H(+)
- SABIO-RK 3868: Nicotinate D-ribonucleotide + Dimethylbenzimidazole = Nicotinate + N1-(5-Phospho-alpha-D-ribosyl)-5,6-dimethylbenzimidazole
- ModelSEED rxn02897 (Nicotinate-nucleotide:dimethylbenzimidazole phospho-D-ribosyltransferase; CobT; Nicotinate-nucleotide dimethylbenzimidazole phosphoribosyltransferase; Nicotinate-nucleotide:dimethylbenzimidazole; R04148; nicotinate mononucleotide (NaMN):5,6-dimethylbenzimidazole phosphoribosyltransferase; nicotinate mononucleotide-dimethylbenzimidazole phosphoribosyltransferase; nicotinate ribonucleotide:benzimidazole (adenine) phosphoribosyltransferase; nicotinate-nucleotide-dimethylbenzimidazole phosphoribosyltransferase; nicotinate-nucleotide:5,6-dimethylbenzimidazole phospho-D-ribosyltransferase; nicotinate-nucleotide:dimethylbenzimidazole phospho-D-ribosyltransferase; phospho-D-ribosyltransferase): Nicotinate ribonucleotide + Dimethylbenzimidazole = H+ + Niacin + alpha-Ribazole 5'-phosphate
- ModelSEED rxn38087 (DMBPPRIBOSYLTRANS-RXN.e; CobT; Nicotinate-nucleotide dimethylbenzimidazole phosphoribosyltransferase; Nicotinate-nucleotide:dimethylbenzimidazole; Nicotinate-nucleotide:dimethylbenzimidazole phospho-D-ribosyltransferase; nicotinate mononucleotide (NaMN):5,6-dimethylbenzimidazole phosphoribosyltransferase; nicotinate mononucleotide-dimethylbenzimidazole phosphoribosyltransferase; nicotinate ribonucleotide:benzimidazole (adenine) phosphoribosyltransferase; nicotinate-nucleotide-dimethylbenzimidazole phosphoribosyltransferase; nicotinate-nucleotide:5,6-dimethylbenzimidazole phospho-D-ribosyltransferase; nicotinate-nucleotide:dimethylbenzimidazole phospho-D-ribosyltransferase; phospho-D-ribosyltransferase): Nicotinate ribonucleotide + Dimethylbenzimidazole = H+ + Niacin + alpha-Ribazole 5'-phosphate
- VMH NNDMBRT: Nicotinate D-ribonucleotide + 5,6-Dimethylbenzimidazole => h + Nicotinate + N1-(5-Phospho-alpha-D-ribosyl)-5,6-dimethylbenzimidazole
